MNXR171424: reaction in the MetaNetX namespace

Reaction: (2E)-geranyl diphosphate + H2O = diphosphate + 4-terpineol
Mass and charge balanced.
Compounds:
- (2E)-geranyl diphosphate (MNXM100; chebi:58057), C10H17O7P2, charge -3, SMILES CC(C)=CCC/C(C)=C/COP(=O)([O-])OP(=O)([O-])[O-]
- H2O (WATER; mnx:WATER), H2O, charge 0, SMILES [H]O[H]
- diphosphate (MNXM11; chebi:33019), HO7P2, charge -3, SMILES [H]OP(=O)([O-])OP(=O)([O-])[O-]
- 4-terpineol (MNXM83676; chebi:78884), C10H18O, charge 0, SMILES CC1=CCC(O)(C(C)C)CC1

The same reaction in each source database:
- Rhea 60028: (2E)-geranyl diphosphate + H2O = 4-terpineol + diphosphate
